Class: voltage-gated ion channel

Ligands:
Approved drug: capsaicin (channel blocker, pore blocker; pKd 4.4; rat; PMID 7517498)
Approved drug: diltiazem (channel blocker, pore blocker; pKd 3.7; rat; PMID 7517498)
Approved drug: fampridine (channel blocker, pore blocker; pKd 3.2; rat; PMID 7517498)
Approved drug: flecainide (channel blocker, pore blocker; pKd 3.7; rat; PMID 7517498)
Approved drug: nifedipine (channel blocker, pore blocker; pKd 4.7; rat; PMID 7517498)
α-KTx 13.2 (channel blocker; pKd 7.0; rat; PMID 11527374)
α-dendrotoxin (channel blocker, non-selective; pIC50 7.8-9.4; rat; PMID 7517498, 1921987)
κM-conotoxin RIIIK (channel blocker; pIC50 6.5; rat; PMID 15208025)
κM-conotoxin RIIIK (channel blocker; pIC50 6.6; human; PMID 15208025)
BgK (channel blocker; pIC50 7.6; rat; PMID 9063464)
anandamide (channel blocker, pore blocker; pIC50 5.6; human; PMID 8938728)
charybdotoxin (channel blocker; pKd 7.9; rat; PMID 7517498)
dendrotoxin-I (channel blocker; pKd 7.8; rat; PMID 7517498)
hongotoxin-1 (channel blocker; pKd 12.6-13.0; rat; PMID 9446567)
margatoxin (channel blocker, inhibition, non-selective; pIC50 11.2; human; PMID 24878374)
mast cell degranulating peptide (channel blocker; pIC50 6.4; rat; PMID 7517498)
noxiustoxin (channel blocker, non-selective; pKd 8.7; rat; PMID 7517498)
pandinotoxin-K α (channel blocker; pIC50 10.5; rat; PMID 11527374)
resiniferatoxin (channel blocker, pore blocker; pKd 4.5; rat; PMID 7517498)

Target: Kv1.2
Family: Voltage-gated potassium channels (Kv)
Genes: human KCNA2; mouse Kcna2; rat Kcna2